D-Glucuronate Degradation

ModelSEED biochemistry holds 22 reactions in this class.

Broader classes: Sugar Acid Degradation; Sugar Derivative Degradation; Carboxylate Degradation; Secondary Metabolite Degradation; Degradation/Utilization/Assimilation

Pathways whose reactions all fall in this class (5):
- β-D-glucuronide and D-glucuronate degradation (4 reactions)
- D-fructuronate degradation (4 reactions)
- D-glucuronate degradation I (7 reactions)
- D-glucuronate degradation II (7 reactions)
- superpathway of β-D-glucuronosides degradation (8 reactions)